Reaction: an [E1 ubiquitin-activating enzyme]-L-cysteine (MNXM146365) + an [(E3-independent) E2 ubiquitin-conjugating enzyme]-S-ubiquitinyl-L-cysteine (MNXM148072) = an [E1 ubiquitin-activating enzyme]-S-ubiquitinyl-L-cysteine (MNXM146367) + an [(E3-independent) E2 ubiquitin-conjugating enzyme]-L-cysteine (MNXM148052)
Mass and charge balanced.
Compounds:
- an [E1 ubiquitin-activating enzyme]-L-cysteine (MNXM146365; metacycM:Ubiquitin-activating-protein-E1-L-cys), C3H5NOS*2, charge 0, SMILES [*]N[C@@H](CS)C([*])=O
- an [(E3-independent) E2 ubiquitin-conjugating enzyme]-S-ubiquitinyl-L-cysteine (MNXM148072; metacycM:S-ubiquitinyl-E3-independent-E2-Cys), C5H7N2O2S*3, charge 0, SMILES [*]NCC(=O)SC[C@H](N[*])C([*])=O
- an [E1 ubiquitin-activating enzyme]-S-ubiquitinyl-L-cysteine (MNXM146367; metacycM:S-ubiquitinyl-UAP-E1-L-cysteine), C5H7N2O2S*3, charge 0, SMILES [*]NCC(=O)SC[C@H](N[*])C([*])=O
- an [(E3-independent) E2 ubiquitin-conjugating enzyme]-L-cysteine (MNXM148052; metacycM:E3-independent-Ubiquitin-E2-L-cysteine), C3H5NOS*2, charge 0, SMILES [*]N[C@@H](CS)C([*])=O

The same reaction in each source database:
- MetaCyc: an [E1 ubiquitin-activating enzyme]-S-ubiquitinyl-L-cysteine + an [(E3-independent) E2 ubiquitin-conjugating enzyme]-L-cysteine => an [E1 ubiquitin-activating enzyme]-L-cysteine + an [(E3-independent) E2 ubiquitin-conjugating enzyme]-S-ubiquitinyl-L-cysteine

Names: (E3-independent) E2 ubiquitin-conjugating enzyme
EC numbers: 2.3.2.24 ((E3-independent) E2 ubiquitin-conjugating enzyme)
Source identifiers: MetaCyc RXN-16314
MetaNetX MNXR120010
